Adapalene Drug Metabolism Action Pathway (SMP0142673, PW144341)

Organism: Homo sapiens
Category: Metabolite Pathway / Drug Action

Compounds and other labels in the diagram
Adapalene